ARMH4
Organism: Homo sapiens
Identifier: Q86TY3
Protein name: Armadillo-like helical domain-containing protein 4

Regulation collected from pathway and interaction resources:
TNFRSF11B (Tumor necrosis factor receptor superfamily member 11B) acts on ARMH4 [Cellinker; PMID 32589946]
AR (Androgen receptor) regulates transcription of ARMH4 [HTRIdb; PMID 20610535]

Intercellular roles and location: adhesion, cell adhesion, cell surface, extracellular, intracellular, plasma membrane, plasma membrane transmembrane, transmembrane